Text mining of the figure suggests these Homo sapiens genes: GAPDH, CDK4, CDK6, MPO, GSDMD

Caption: This figure shows a schematic diagram of the molecular mechanism of neutrophil suicidal NETosis. Black upward arrow indicates the expression of this substance is upregulated; indigo arrow indicates the substance binds to the corresponding receptor or reaches the corresponding location through inteacellular/extracellular movement; black arrow indicates the former promotes the upregulation of expression or cell behavior of the latter; red star symbol next to the text indicates that this influencing factor is difficult to display with symbols. The process is principally divided into four stages: i. Stimuli from PMA activate the downstream second messenger protein PKC through the Raf-MEK-ERK signalling pathway, which in turn triggers mitochondrial NADPH oxidase to produce a large amount of ROS. Simultaneously, calcium ion influx promotes the release of azurophilic granules. ii. CDK4/6 phosphorylates and destroys nuclear envelope proteins, while NE is activated by MPO, which in turn promotes an increase in GSDMD expression, thereby destroying the nuclear and plasma membrane structure. iii. Histone citrullination caused by the PAD4 pathway, NE cleavage of histone H1/H4, and increased entropic pressure, leading to chromatin depolymerisation and expansion; iv. Subsequent to the plasma membrane rupturing due to various pathways such as GSDMD and NE, NETs are released in large quantities; their main components are histones, MPO, NE, and DNA networks. Abbreviations: PMA (12-myristoyl-13-acetoxy-phorbol), FcγRII (Fcγ receptor II), Raf-MEK-ERK (Raf/mitogen-activated protein kinase/extracellular signal-regulated kinase pathway), PKC (protein kinase C), ROS (reactive oxygen species), MPO (myeloperoxidase), NE (neutrophil elastase), CDK4/6 (cyclin-dependent kinase 4/6), F-actin (fibrillar actin), PAD4 (peptidylarginine deiminase 4), GSDMD (gasdermin D), NETs (neutrophil extracellular traps)
Paper: Neutrophil Extracellular Traps in Atherosclerosis: Research Progress. Zhonghong Shi, et al. Int J Mol Sci. 2025 Mar;26(5). PMC11900999, F2
Pathway figure: This figure shows a schematic diagram of the molecular mechanism of neutrophil suicidal NETosis
